Candidate Homo sapiens genes, from OCR of the figure and alias matching: TSC2, BCL2, TFEB, ULK1, ATG13

Caption: Molecular regulation of macroautophagy and targets for pharmacological stimulation of the autophagy-lysosomal pathway. Situations of amino acid deprivation and low amounts of energy, detected by AMPK, can lead to the inhibition of mTORC1, resulting in the initiation of autophagy via activation of the ULK1-FIP200-Atg13 complex. In this situation, TFEB is dephosphorylated and translocates to the cell nucleus where it binds to ATGs to activate de novo gene transcription. Deprivation of growth factors or insulin results in reduced activation of the PI3K Class 1 complex, which promotes the formation of autophagosomes via activation of the Beclin-1-VSP34 complex. A final mTOR-independent pathway, involving the generation of IP3, acts as a negative regulator of autophagy. A number of autophagy-enhancing agents, shown in red, is yet available, allowing to act at different levels of the autophagy-lysosomal pathway
Paper: Therapeutic potential of autophagy-enhancing agents in Parkinson’s disease. Tim E. Moors, et al. Mol Neurodegener. 2017;12:11. PMC5267440, F1
Pathway figure: Molecular regulation of macroautophagy and targets for pharmacological stimulation of the autophagy-lysosomal pathway
